tetrahydrocolumbamine 2-O-methyltransferase
Rhea reaction RHEA:22536

Enzyme classification: EC 2.1.1.89, tetrahydrocolumbamine 2-O-methyltransferase
Equation: (S)-tetrahydrocolumbamine + S-adenosyl-L-methionine = (S)-tetrahydropalmatine + S-adenosyl-L-homocysteine + H(+)
Left side:
- (S)-tetrahydrocolumbamine: CHEBI:17772; formula C20H23NO4, charge 0; SMILES COc1cc2c(cc1O)[C@@H]1Cc3ccc(OC)c(OC)c3CN1CC2
- S-adenosyl-L-methionine [S-adenosyl-L-methionine zwitterion]: CHEBI:59789; formula C15H23N6O5S, charge 1; SMILES C[S+](CC[C@H]([NH3+])C(=O)[O-])C[C@H]1O[C@@H](n2cnc3c(N)ncnc32)[C@H](O)[C@@H]1O
Right side:
- (S)-tetrahydropalmatine [tetrahydropalmatine]: CHEBI:16563; formula C21H25NO4, charge 0; SMILES COc1cc2c(cc1OC)[C@@H]1Cc3ccc(OC)c(OC)c3CN1CC2
- S-adenosyl-L-homocysteine [S-adenosyl-L-homocysteine zwitterion]: CHEBI:57856; formula C14H20N6O5S, charge 0; SMILES Nc1ncnc2c1ncn2[C@@H]1O[C@H](CSCC[C@H]([NH3+])C(=O)[O-])[C@@H](O)[C@H]1O
- H(+) [hydron]: CHEBI:15378; formula H, charge 1; SMILES [H+]
Reaction SMILES (left to right): [H][C@@]12CC3=C(CN1CCC1=C2C=C(O)C(OC)=C1)C(OC)=C(OC)C=C3.C[S+](CC[C@H]([NH3+])C(=O)[O-])C[C@H]1O[C@@H](N2C=NC3=C2N=CN=C3N)[C@H](O)[C@@H]1O>>[H][C@@]12CC3=C(CN1CCC1=CC(OC)=C(OC)C=C12)C(OC)=C(OC)C=C3.NC1=NC=NC2=C1N=CN2[C@@H]1O[C@H](CSCC[C@H]([NH3+])C(=O)[O-])[C@@H](O)[C@H]1O.[H+]
Status: approved, chemically balanced.
Gene Ontology function: GO:0030762 tetrahydrocolumbamine 2-O-methyltransferase activity
Cross-references: MetaCyc 2.1.1.89-RXN; KEGG R04077

Enzymes curated in Swiss-Prot (2 proteins, 2 organisms):
- Coptis japonica (Japanese goldthread): Columbamine O-methyltransferase (Q8H9A8; experimental; PMID:12423366)
- Papaver somniferum (Opium poppy): SOMT1, Scoulerine-9-O-methyltransferase 1 (I3V6A7; physiological direction left-to-right; experimental; PMID:22535422)

Literature: PMID:12423366
